Caption: A) Prior to engagement with Notch in trans, Dl exists in two forms: free, and sequestered in cis with Notch; both forms can be internalized via non-Epsin routes. Binding to Notch in trans induces a race between ubiquitination of Dl in the sending cell (B) and uptake of Dl into the receiving cell (C).B) Sending cell wins: Epsin targets ubiquitinated Dl for Clathrin mediated endocytosis, applying force across the ligand receptor bridge that opens up the NRR (depicted as a spring) to uncover the S2 site for cleavage. Ectodomain shedding renders the remainder of the receptor subject to S3 cleavage, allowing the cytosolic domain to enter the nucleus and activate target genes. The available evidence suggests that Dl ubiquitination is normally induced by receptor binding (see ).C) Receiving cell wins: Ligand is internalized in its entirety by receptor-mediated ligand transendocytosis, possibly by engulfment of a patch of the sending cell surface in which the ligand is embedded, as depicted. Under normal conditions, receptor induced ubiquitination of ligand triggers Epsin-dependent S2 cleavage of the receptor before the receptor can transendocytose the ligand. However, manipulations or natural processes that compromise access of ligand to the Epsin/Clathin pathway, tip the competition in favor of the receiving cell, quenching the signal.
Paper: Epsin-dependent ligand endocytosis activates Notch by force. Paul Langridge, et al. Cell. 2017 Nov 30;171(6):1383-1396.e12. PMC6219616, Figure 7
Pathway figure: Epsin-dependent ligand endocytosis activates Notch by force
